Organism: Arabidopsis thaliana
Source: PlantGSEA

Genes (16):
- AT1G04150 (C2 calcium/lipid-binding plant phosphoribosyltransferase family protein)
- AT1G22610 (C2 calcium/lipid-binding plant phosphoribosyltransferase family protein)
- AT1G51570 (Calcium-dependent lipid-binding (CaLB domain) plant phosphoribosyltransferase family protein)
- AT3G03680 (C2 calcium/lipid-binding plant phosphoribosyltransferase family protein)
- AT3G57880 (Calcium-dependent lipid-binding (CaLB domain) plant phosphoribosyltransferase family protein)
- AT3G61300 (C2 calcium/lipid-binding plant phosphoribosyltransferase family protein)
- AT3G61720 (Ca2+dependent plant phosphoribosyltransferase family protein)
- AT4G00700 (C2 calcium/lipid-binding plant phosphoribosyltransferase family protein)
- AT4G11610 (C2 calcium/lipid-binding plant phosphoribosyltransferase family protein)
- AT4G20080 (Calcium-dependent lipid-binding (CaLB domain) plant phosphoribosyltransferase family protein)
- AT5G03435 (Ca2+dependent plant phosphoribosyltransferase family protein)
- AT5G12970 (Calcium-dependent lipid-binding (CaLB domain) plant phosphoribosyltransferase family protein)
- AT5G17980 (C2 calcium/lipid-binding plant phosphoribosyltransferase family protein)
- AT5G48060 (C2 calcium/lipid-binding plant phosphoribosyltransferase family protein)
- FTIP1 (C2 calcium/lipid-binding plant phosphoribosyltransferase family protein)
- QKY (C2 calcium/lipid-binding plant phosphoribosyltransferase family protein)

Set: LIPID_METABOLISM_GENE_FAMILIES_SIMILAR_TO_PHOSPHORIBOSYLANTHRANILATE_TRANSFERASE_FAMILY
Lipid Metabolism Gene Families ,Similar to phosphoribosylanthranilate transferase family
Collection: other
